Relations of Homo sapiens PPIEL in Comparative Toxicogenomics Database, through Pathway Commons
Pathway Commons computed the links between genes from records about chemicals. Many just mean that two genes share a chemical or a treatment in the cited papers.

PPIEL has its expression controlled by INS [PMID 28628672].
PPIEL is affected by 2,3,7,8-tetrachlorodibenzodioxine [PMID 29704546]; 3-isobutyl-1-methyl-7H-xanthine [PMID 28628672]; Lactic Acid [PMID 30851411]; N,N-diethyl-m-toluamide [PMID 28991164]; aristolochic acid A [PMID 33212167]; benzo[a]pyrene [PMID 27901495]; bisphenol A [PMID 28628672]; butanal [PMID 26079696]; dexamethasone [PMID 28628672]; fipronil [PMID 28991164]; indometacin [PMID 28628672]; sodium arsenite [PMID 34032870]; sunitinib [PMID 31533062].